Polychlorinated Dibenzodioxins
Luidia clathrata, Comparative Toxicogenomics Database, MeSH D000072317

Polychlorinated Dibenzodioxins results in increased expression of protein:
- CYP1A (PMID 16125238)

Interactions in context:
- [Polychlorinated Dibenzodioxins co-treated with Dibenzofurans, Polychlorinated] results in increased expression of CYP1A protein (PMID 16125238)
